beta-hexachlorocyclohexane
Mus musculus, Comparative Toxicogenomics Database, MeSH C023888

Beta-hexachlorocyclohexane results in increased expression of mRNA:
- Akap13, Alas1, Alg5, Ank1, Atp11b, Atp7b, Ccdc63, Cd19, Ces1d, Ces2a, Cops8, Ctss, Cyp2b10, Cyp2c29, Cyp2c55, Dync2i1, Eif2b3, Etv1, Exosc8, Flicr, Hmox1, Igsf3, Jmjd6, Kdelr2, Kif24, Lce1c, Mroh9, Nadk, Nr2c1, Ntsr2, Pla2g12a, Por, Psmd12, Ptges, Rgs3, Slc29a1, Sntb2, Spag16, Srcap, Trim42, Ttc39b, Zfp113 (PMID 25270620)
- Abcb11, Abcc2, Abcc3, Cyp27a1, Cyp7a1, Cyp8b1, Fabp5, Nr1h4, Nr1h5, Slc10a1 (PMID 28392238)
- Ccnd1, Cdkn1b, Erbb2, Igf1r, Krt19, Mmp12, Mmp13 (PMID 17640349)
- Scd1 (PMID 28397872)

Beta-hexachlorocyclohexane results in decreased expression of mRNA:
- Abca1, Abcg1, Agtr1a, Apoa5, Bcr, Cers6, Cpt1a, Cyp2c38, Cyp4a14, Dab1, Defa5, Drd2, Dtl, Emp2, Epb41, Ermp1, Fam107a, Gpr146, Hyal1, Kank3, Kcnd2, Lcn8, Mgme1, Mylip, Myo1e, Pdgfrb, Pfkfb1, Pla2g15, Polr1b, Prpf18, Rdh9, Mnmip1, Slc27a1, Srebf1, Tacc1, Thumpd2, Tns1, Tpm3, Tssc4, Zfp597 (PMID 25270620)
- Acadl, Acadm, Acads, Acox1 (PMID 28397872)
- Fgf15, Slc10a2, Slc51a, Slc51b (PMID 28392238)

Beta-hexachlorocyclohexane results in decreased expression of protein:
- Acadl, Acadm, Acads (PMID 28397872)

Beta-hexachlorocyclohexane results in increased expression of protein:
- Fasn, Scd1 (PMID 28397872)
- Esr1 (PMID 15541753)

Interactions in context:
- beta-hexachlorocyclohexane inhibits the reaction [Estradiol binds to ESR1 protein] (PMID 21278053)
- [Dichlorodiphenyl Dichloroethylene co-treated with beta-hexachlorocyclohexane] results in increased expression of ESR1 mRNA (PMID 16758953)
- beta-hexachlorocyclohexane inhibits the reaction [Estradiol binds to ESR2 protein] (PMID 21278053)
- [Dichlorodiphenyl Dichloroethylene co-treated with beta-hexachlorocyclohexane] results in increased expression of GNRH1 mRNA (PMID 16758953)
- [Dichlorodiphenyl Dichloroethylene co-treated with beta-hexachlorocyclohexane] results in decreased expression of POMC mRNA (PMID 16758953)

Effects on cell and tissue processes:
- beta-hexachlorocyclohexane affects bile acid metabolic process, in Feces (PMID 28392238)
- [beta-hexachlorocyclohexane affects bile acid metabolic process] which results in decreased abundance of Chenodeoxycholic Acid, in Gallbladder (PMID 28392238)
- [beta-hexachlorocyclohexane affects bile acid metabolic process] which results in decreased abundance of glycoursodeoxycholic acid, in Gallbladder (PMID 28392238)
- [beta-hexachlorocyclohexane affects bile acid metabolic process] which results in decreased abundance of muricholic acid, in Gallbladder (PMID 28392238)
- [beta-hexachlorocyclohexane affects bile acid metabolic process] which results in decreased abundance of tauromuricholic acid, in Gallbladder (PMID 28392238)
- [beta-hexachlorocyclohexane affects bile acid metabolic process] which results in decreased abundance of Ursodeoxycholic Acid, in Gallbladder (PMID 28392238)
- [beta-hexachlorocyclohexane affects bile acid metabolic process] which results in decreased abundance of ursodoxicoltaurine, in Gallbladder (PMID 28392238)
- [beta-hexachlorocyclohexane affects bile acid metabolic process] which results in increased abundance of Cholic Acid, in Gallbladder (PMID 28392238)
- [beta-hexachlorocyclohexane affects bile acid metabolic process] which results in increased abundance of Deoxycholic Acid, in Gallbladder (PMID 28392238)
- [beta-hexachlorocyclohexane affects bile acid metabolic process] which results in increased abundance of Glycocholic Acid, in Gallbladder (PMID 28392238)
- [beta-hexachlorocyclohexane affects bile acid metabolic process] which results in increased abundance of Glycodeoxycholic Acid, in Gallbladder (PMID 28392238)
- [beta-hexachlorocyclohexane affects bile acid metabolic process] which results in increased abundance of hyodeoxycholic acid, in Gallbladder (PMID 28392238)
- [beta-hexachlorocyclohexane affects bile acid metabolic process] which results in increased abundance of Taurocholic Acid, in Gallbladder (PMID 28392238)
- [beta-hexachlorocyclohexane affects bile acid metabolic process] which results in increased abundance of Taurodeoxycholic Acid, in Gallbladder (PMID 28392238)
- [beta-hexachlorocyclohexane affects bile acid metabolic process] which results in increased abundance of Taurolithocholic Acid, in Gallbladder (PMID 28392238)
- Dopamine inhibits the reaction [[methylmercuric chloride co-treated with Dichlorodiphenyl Dichloroethylene co-treated with beta-hexachlorocyclohexane co-treated with Hexachlorobenzene co-treated with 2,2',3',4,4',5-hexachlorobiphenyl co-treated with 2,4,5,2',4',5'-hexachlorobiphenyl] results in increased cell death], in Cerebral Cortex, Neurons, Cells, Cultured (PMID 30075218)
- [methylmercuric chloride co-treated with Dichlorodiphenyl Dichloroethylene co-treated with beta-hexachlorocyclohexane co-treated with Hexachlorobenzene co-treated with 2,2',3',4,4',5-hexachlorobiphenyl co-treated with 2,4,5,2',4',5'-hexachlorobiphenyl] results in increased cell death, in Cerebral Cortex, Neurons, Cells, Cultured (PMID 30075218)
- [Dextran Sulfate affects hexachlorocyclohexane metabolic process] which results in increased abundance of beta-hexachlorocyclohexane, in Testis (PMID 35093514)
- beta-hexachlorocyclohexane results in increased lipid droplet formation, in Liver (PMID 28397872)
- beta-hexachlorocyclohexane results in increased positive regulation of sequestering of triglyceride, in Liver (PMID 28397872)
- beta-hexachlorocyclohexane affects regulation of development of symbiont in host, in Feces (PMID 28392238)
- beta-hexachlorocyclohexane affects regulation of fatty acid metabolic process, in Liver (PMID 28397872)
- [beta-hexachlorocyclohexane affects regulation of fatty acid metabolic process] which results in decreased abundance of Linoleic Acids, in Liver (PMID 28397872)
- [beta-hexachlorocyclohexane affects regulation of fatty acid metabolic process] which results in decreased abundance of Linolenic Acids, in Liver (PMID 28397872)
- [beta-hexachlorocyclohexane affects regulation of fatty acid metabolic process] which results in increased abundance of 11-octadecenoic acid, in Liver (PMID 28397872)
- [beta-hexachlorocyclohexane affects regulation of fatty acid metabolic process] which results in increased abundance of Stearates, in Liver (PMID 28397872)
- beta-hexachlorocyclohexane affects tricarboxylic acid cycle, in Liver (PMID 28397872)
- [beta-hexachlorocyclohexane affects tricarboxylic acid cycle] which results in decreased abundance of fumaric acid, in Liver (PMID 28397872)
- [beta-hexachlorocyclohexane affects tricarboxylic acid cycle] which results in decreased abundance of malic acid, in Liver (PMID 28397872)
- [beta-hexachlorocyclohexane affects tricarboxylic acid cycle] which results in increased abundance of Lactic Acid, in Liver (PMID 28397872)
